Text mining of the figure suggests these Homo sapiens genes: RFC1, MTR, MTRR, CBS, MTHFR

Caption: The homocysteine and folate metabolic pathway
Paper: Methylenetetrahydrofolate dehydrogenase (MTHFD) enzyme polymorphism as a maternal risk factor for trisomy 21: a clinical study . D Neagos, et al. J Med Life. 2010 Nov 15;3(4):454-457. PMC3019079, Figure 1
Pathway figure: The homocysteine and folate metabolic pathway
